(4Z,8Z)-4,8-Dimethyl-12-oxotrideca-4,8-dienal
KEGG compound C21834

Reactions
  cis-1,4-Polyisoprene + n Oxygen <=> n (4Z,8Z)-4,8-Dimethyl-12-oxotrideca-4,8-dienal (R11999, EC 1.13.11.85)
